Pathway figure: Biosynthetic pathway of the major carotenoids in Tagetes cultivars
Paper: Accumulation of Carotenoids and Metabolic Profiling in Different Cultivars of Tagetes Flowers. Yun Ji Park, et al. Molecules. 2017 Feb;22(2):313. PMC6155894, F1

Caption: Biosynthetic pathway of the major carotenoids in Tagetes cultivars. CHXB, β-ring hydroxylase; CHXE, α-ring hydroxylase; GGPP, geranylgeranyl diphosphate; LCYB, lycopene β-cyclase; LCYE, lycopene ε-cyclase; MEP, methylerythritol; PSY, phytoene synthase; ZEP, zeaxanthin epoxidase.
